Pathway figure: Investigation of BRCAness associated miRNA-gene axes in breast cancer: cell-free miR-182-5p as a potential expression signature of BRCAness
Paper: Investigation of BRCAness associated miRNA-gene axes in breast cancer: cell-free miR-182-5p as a potential expression signature of BRCAness. Farzaneh Darbeheshti, et al. BMC Cancer. 2022;22:668. PMC9206264, F1
Possible Homo sapiens genes, matched automatically to the figure's text: CHEK2, RAD51, BARD1, BRIP1, BRCA1, BRCA2

Caption: The miRNA/mRNA regulatory axes involving in the HRR pathway in BC. The blue rectangles and green circles represent microRNAs and mRNAs, respectively. The solid lines show experimentally validated interactions, and the dash lines represent bioinformatically predicted interactions
